Relations of Homo sapiens PJA2 in PhosphoSitePlus, through Pathway Commons

PJA2 has its phosphorylation controlled by PRKACA [PMID 21423175].